Cntrl (MGI:MGI:1889576)
Organism: Mus musculus
Type: Gene Ontology causal activity model

Annotated activities:
- Cntrl acts causally upstream of or within kidney development [PMID 27002738]
- Cntrl acts causally upstream of or within ventricular septum development [PMID 25807483]
- Cntrl acts causally upstream of or within aorta development [PMID 25807483]
- Cntrl acts causally upstream of or within female germ-line stem cell asymmetric division (occurs in primary oocyte) [PMID 28075662]
- Cntrl acts causally upstream of or within cardiac septum development [PMID 25807483]
- Cntrl has no recorded molecular function [GO_REF:0000015]
- Cntrl acts causally upstream of or within coronary vasculature development [PMID 25807483]
Other statements:
- Cntrl (located in centrosome) [GO_REF:0000008]
- Cntrl (located in meiotic spindle (part of primary oocyte)) [PMID 28075662]
- Cntrl (located in meiotic spindle (part of secondary oocyte)) [PMID 28075662]
- Cntrl (located in meiotic spindle pole (part of primary oocyte; existence starts and ends during meiotic metaphase I)) [PMID 28075662]
- Cntrl (located in meiotic spindle pole (part of secondary oocyte; existence starts and ends during meiotic metaphase II)) [PMID 28075662]
- Cntrl (located in mitotic spindle pole (part of fibroblast)) [PMID 25220058]
- Cntrl (located in perinuclear region of cytoplasm) [PMID 8982254]